Menaquinone biosynthesis in Mycolicibacterium gilvum (strain PYR-GCK) (Mycobacterium gilvum (strain PYR-GCK))

Class: Quinol/quinone metabolism

Member: 2-succinyl-5-enolpyruvyl-6-hydroxy-3-cyclohexene-1-carboxylate synthase, gene menD (Mflv_5263), UniProt A4T174, EC 2.2.1.9
  isochorismate + 2-oxoglutarate + H(+) = 5-enolpyruvoyl-6-hydroxy-2-succinyl-cyclohex-3-ene-1-carboxylate + CO2 [RHEA:25593]
  Cofactors: Mg(2+), Mn(2+), thiamine diphosphate
  Evidence for the pathway: by sequence model

Sub-pathway: menaquinol from 1,4-dihydroxy-2-naphthoate
Step 2 of 2: Demethylmenaquinone methyltransferase, gene menG (Mflv_5258), UniProt A4T183, EC 2.1.1.163
  a 2-demethylmenaquinol + S-adenosyl-L-methionine = a menaquinol + S-adenosyl-L-homocysteine + H(+) [RHEA:42640]
  Function: Methyltransferase required for the conversion of demethylmenaquinol (DMKH2) to menaquinol (MKH2).
  Evidence for the pathway: by sequence model
